SIM1: pathway-derived functional interactions
Reactome functional interaction network. Organism: Homo sapiens.

SIM1 is acted on by [expression control] EP300, TCF12.